Focal insect sex determination systems
Endosymbionts interacting with sex-determining genes and processes. Laura C Fricke, et al. Curr Opin Insect Sci. 2025 Dec;72(NA). PMC12315993, F1

(A) XX/XY: Male heterogametic sex determination (e.g., Drosophila melanogaster). The presence of two X chromosomes leads to functional, female Sex-lethal (SxlF), which represses DC and leads to female-specific splicing of tra and dsx. The wMel Wolbachia strain can restore fertility by indirectly impacting sxl [7,8]. In males, the absence of functional Sxl leads to DC, a nonfunctional male-specific Tra (TraM), and then male-specific Dsx (DsxM). Male-killing Spiroplasma poulsonii produce the effector protein SpAID which interferes with DC. (B) ZW/ZZ: Female heterogametic sex determination (e.g., Bombyx mori). The Z-linked masc is transcribed in both sexes but in females, quickly degraded via a W-linked piRNA. In males functional Masc leads to DC and functional IMPM, which together with PSI, leads to male-specific DsxM. Many lepidopteran-infecting male-killing Wolbachia encode for the effector protein Oscar, which binds to and represses Masc, ultimately interfering with DC and sex determination. (C) Haplodiploidy: Males develop from haploid embryos, and females develop from diploid embryos. The paternally-derived genome copy is imprinted to drive female differentiation via transcription of a “Zygotic Paternal” (ZP*) factor which facilitates downstream female-specific splicing of tra, giving rise to functional TraF, leading to DsxF. In Nasonia and relatives the ZP* gene is wom [25]. The ZP* gene is not known in other non-CSD haplodiploids, but it is likely that a different gene under similar paternal imprinting takes on this role in other lineages. Some PI-Wolbachia encode for a protein (either named PifA or Piff; these are homologs) that are proposed to act as a replacement for TraF in the absence of host-derived TraF [26,27]. TraF autocatalytic activity is essential for driving maintenance of female programming in Nasonia [25], but it is unknown how broadly that is the case across other haplodiploids, and how PifA/Piff might integrate into such a pathway. (D) Haplodiploidy (sl-CSD): This model is based on knowledge from Apis mellifera. Under single-locus Complementary Sex Determination (sl-CSD), femF (fem is homologous to tra) splicing is facilitated by active CSD proteins. CSD proteins are activated by conformational shape changes that are made possible by heteroallelic binding (eg., a CSDA and a CSDB allele). In animals that are hemi- or homozygous at the CSD locus, the proteins are not activated and fem splicing, and downstream dsx splicing, are male. Homozygous diploidy is typically lethal or male-sterile. (A-D) In all cases above, TraF interacts with its binding partner, Tra2, to recruit splicing factors to dsx pre-mRNA, facilitating dsxF splicing. Tra2 is assumed and not shown for simplicity. Abbreviations: DC: Dosage Compensation; 2N-het: diploid, heterozygous; 2N-hom: diploid, homozygous; 1N: haploid; sl-CSD: single-locus Complementary Sex Determination. Please refer to the main text for more detailed explanations

Text mining of the figure suggests these Drosophila melanogaster genes: Zw, dc, tra, TRAM, Psi
